MAP2 (microtubule associated protein 2)
Homo sapiens, PhosphoSitePlus regulatory sites

Protein type: Cytoskeletal; Motility/polarity/chemotaxis
UniProt: P11137

Modified sites with a known effect (5):
- Y67 phosphorylation: EHGSQGTySNTKENG | function: molecular association, regulation | protein binding: GRB2 (induced) | PMID 15536091
- S430 phosphorylation: ITQSPGRsSVASPRR | function: phosphorylation | note: regulates phosphorylation at S435 | PMID 35987383
- S1679 phosphorylation: NVKSKIGsTDNIKYQ | domain Tubulin-binding | function: molecular association, regulation; intracellular localization | process: cytoskeletal reorganization | protein binding: TUBA1A (induced); ACTB (induced) | PMID 11029056
- S1710 phosphorylation: HVTSKCGsLKNIRHR | domain Tubulin-binding | function: molecular association, regulation; intracellular localization | process: cytoskeletal reorganization | protein binding: TUBA1A (induced); ACTB (induced) | PMID 11029056
- S1782 phosphorylation: GAEIITQsPGRSSVA | function: molecular association, regulation; intracellular localization; protein conformation | process: cytoskeletal reorganization; translation, inhibited | protein binding: TUBA1A (induced); ACTB (induced) | note: reduce microtubule binding | PMID 11029056; 33526823
